CTSB (cathepsin B)
Signalling relations curated in SPIKE. Organism: Homo sapiens.

Member of: Cathepsin B-related (family)
Upstream: MYC inhibits (-) CTSB by transcription regulation. MYC putative target genes [Zeller 2006, PMID 17093053]
Downstream: CTSB activates (+) BID by proteolytic processing [Cirman 2004, PMID 14581476]
Interacts with: ADAMTSL4 [PMID 16364318]; CSTA (IP) [PMID 16189514]; CST3 (IP) [PMID 16713569]; ANXA2 (IP) [PMID 16189514]; AMBP [PMID 16364318]; CST7 (IP) [PMID 16189514]; SPHK1 [PMID 17064696]; S100A10 (IP) [PMID 16189514]; RGS2 (IP) [PMID 16169070]; PSMC3 (IP) [PMID 16713569]; PTGDS [PMID 19878301]; BAG6 (IP) [PMID 16169070, 16713569]